Compound: Mearsine
KEGG compound C10158

Properties:
  Formula: C9H13NO
  Exact mass: 151.0997
  Mol weight: 151.21

Classification:
  Phytochemical compounds > Alkaloids > Alkaloids derived from lysine > Piperidine alkaloids

Cross-references:
  CAS: 92446-42-9
  PubChem: 12344
  ChEBI: 6703
  KNApSAcK: C00002054
  NIKKAJI: J2.163.562F
